Statins inhibit the NLRP3 inflammasome to attenuate pro-inflammatory cytokine release
Molecular and Immunomodulatory Mechanisms of Statins in Inflammation and Cancer Therapeutics with Emphasis on the NF-κB, NLRP3 Inflammasome, and Cytokine Regulatory Axes. Sara Khan, et al. Int J Mol Sci. 2025 Sep;26(17). PMC12428962, F4

Statins inhibit the NLRP3 inflammasome to attenuate pro-inflammatory cytokine release. This figure highlights the structure of the NLRP3 inflammasome (PDB code 8EJ4), with its associated NACHT domain, which acts as a molecular switch. Stress signals such as DAMPs activate the complex DAMP/NLRP3/CAS-1 axis. Statins inhibit this cascade at multiple points, allowing the attenuation of this pathway towards an anti-inflammatory state
